Taffi2014 - Extension of metabolic reconstruction of Pseudomonas putida KT2440 with aerobic pathway of PCBs degradation (BioModels MODEL1407250000): Riboflavin Metabolism
Organism: Pseudomonas putida
9 reactions and 9 genes.

reaction | equation | compartment | EC | gene rule | PMID
DB4PS: 3,4-Dihydroxy-2-butanone-4-phosphate synthase | D-Ribulose 5-phosphate => 3,4-dihydroxy-2-butanone 4-phosphate + Formate + H+ | cytoplasm | 4.1.99.12 | (PP_3813) or (PP_0516) or (PP_0530) | 12534463
RBFSa: riboflavin synthase | 4-(1-D-Ribitylamino)-5-aminouracil + 3,4-dihydroxy-2-butanone 4-phosphate => 6,7-Dimethyl-8-(1-D-ribityl)lumazine + 2 H2O + Phosphate | cytoplasm | 2.5.1.9 | PP_0517 | 12534463
RBFSb: riboflavin synthase | 2 6,7-Dimethyl-8-(1-D-ribityl)lumazine => 4-(1-D-Ribitylamino)-5-aminouracil + Riboflavin | cytoplasm | 2.5.1.9 | PP_0515 | 12534463
RBFK: riboflavin kinase | ATP + Riboflavin => ADP + FMN + H+ | cytoplasm | 2.7.1.26 | PP_0602 | 12534463
FMNAT: FMN adenylyltransferase | ATP + FMN + H+ => FAD + Diphosphate | cytoplasm | 2.7.7.2 | PP_0602 | 12534463
GTPCII: GTP cyclohydrolase II | GTP + 3 H2O => 2,5-Diamino-6-hydroxy-4-(5'-phosphoribosylamino)-pyrimidine + Formate + 2 H+ + Diphosphate | cytoplasm | 3.5.4.25 | (PP_0516) or (PP_0522) or (PP_3813) | 11024263, 12534463
DHPPDA: diaminohydroxyphosphoribosylaminopyrimidine deaminase | 2,5-Diamino-6-hydroxy-4-(5'-phosphoribosylamino)-pyrimidine + H2O + H+ => 5-Amino-6-(5'-phosphoribosylamino)uracil + Ammonium | cytoplasm | 3.5.4.26 | PP_0514 | 12534463
APRAUR: 5-amino-6-(5-phosphoribosylamino)uracil reductase | 5-Amino-6-(5'-phosphoribosylamino)uracil + H+ + NADPH => 5-Amino-6-(5'-phosphoribitylamino)uracil + NADP+ | cytoplasm | 1.1.1.193 | PP_0514 | 12534463
PMDPHT: pyrimidine phosphatase | 5-Amino-6-(5'-phosphoribitylamino)uracil + H2O => 4-(1-D-Ribitylamino)-5-aminouracil + Phosphate | cytoplasm | 3.1.3.-, 3.1.3.104 | PP_4565 | 12534463